# Smad2-Smad4 complex

Organism: Mus musculus
Source: CORUM
Cell line: COS cells
Purification: molecular sieving
Reference: PMID 9670020

Complexes with two molecules of Smad4 and only one molecule of Smad2 also exist.

Subunits (2):
- Smad4 (SMAD family member 4): Mothers against decapentaplegic homolog 4
- Smad2 (SMAD family member 2): Mothers against decapentaplegic homolog 2

Functions: positive regulation of transcription, DNA-templated; transforming growth factor beta receptor signaling pathway
